Regulon: Purine regulon
Species: Clostridium butyricum 5521
Database: RegPrecise 3
Biological process: Purine metabolism
Effector: Adenine; Guanine
Regulator family: RF00167
Regulog: Purine - Clostridiaceae
Regulator type: RNA regulatory element
Size: 5 genes in 3 operons
Method: comparative genomics reconstruction; positions are relative to the first gene's start codon

Regulated operons:
- add. Element: ATTTAAATTAATAAA... at -156 (score 66.5). Genes: add (CBY_3122): Adenosine deaminase (EC 3.5.4.4).
- pbuX-xpt. Element: CTGAGACGATAACAC... at -340 (score 70.6). Genes: pbuX (CBY_1905): Uracil-xanthine permease; xpt (CBY_1904): Xanthine phosphoribosyltransferase (EC 2.4.2.22).
- guaB-guaA. Element: ATACGGCACATTAAA... at -246 (score 67.9). Genes: guaB (CBY_3053): Inosine-5'-monophosphate dehydrogenase (EC 1.1.1.205); guaA (CBY_3054): GMP synthase [glutamine-hydrolyzing] (EC 6.3.5.2).
